Candidate Homo sapiens genes, from OCR of the figure and alias matching: SGK1, FOXO1, NDRG1, FOXO3, NFAT5, TSC2, WNK4, IL23R, TNF
Candidate Mus musculus genes, from OCR of the figure and alias matching: Sgk1, Foxo1, Ndrg1, Foxo3, Nfat5, Tsc2, Wnk4, Tnf

Caption: Overview: Role of SGK1 in biology. (A) Upon the aldosterone binding, cytosolic MR translocates into the nucleus and induces the transcription of SGK1 in renal epithelial cells. Concurrently, growth factors, such as insulin, activate PDK1, which then phosphorylates SGK1. Phosphorylated SGK1 inhibits NEDD4-2-mediated ubiquitination, which prevents the degradation of ENaC subunit. Additionally, SGK1 affects the function of ENaC in NEDD4-2 independent pathways. SGK1 directly phosphorylates ENaC α subunit to trigger channel activity. Moreover, SGK1 impedes a negative regulator of ENaC, WNK4, by which ENaC remains active for sodium reabsorption. Lastly, SGK1 promotes ENaC α transcription through restricting the formation of histone methyltransferase, AF9-Dot1a complex. (B) Upon growth factor-mediated stimulation, PI3K activates PDK1 and mTORC2, which in turn phosphorylates SGK1 in cancer cells. The enzymatic function of SGK1 turns on several target genes, such as NDRG1, FOXO3, and mTORC1, enhancing the cellular processes that facilitate cancer progression. (C) During Th17 differentiation, sodium exposure promotes NFAT5 and SGK1 activation. The enzymatic function of SGK1 hinders FOXO1 activity, which relieves RORγt from FOXO1-mediated inhibition. Subsequently, RORγt facilitates the expression of IL-23R, contributing to the enhancement of IL-23 signaling. As a positive feedback regulation, IL-23 promotes the SGK1-RORγt signaling pathway, resulting in the expression of pathogenic cytokines. ENaC, epithelial sodium channel; FOXO3, forkhead transcription factor 3; IL-23, interleukin-23; MR, mineralocorticoid receptor; mTORC1/2, mammalian target of rapamycin complex 1/2; NDRG1, N-Myc downstream-regulated gene 1; PDK1, phosphatidylinositide-dependent protein kinase 1; PI3K, phosphoinositide 3-kinase; SGK1, serum and glucocorticoid-regulated kinase 1. This figure was created using BioRender.
Paper: Serum and glucocorticoid-regulated kinase 1: Structure, biological functions, and its inhibitors. Hyunsoo Jang, et al. Front Pharmacol. 2022;13:1036844. PMC9706101, F2
Pathway figure: Serum and glucocorticoid-regulated kinase 1: Structure, biological functions, and its inhibitors
